Automatic matches of the figure's words to Homo sapiens gene names (unchecked): PTEN, INS, HIF1A, BAGE, BAD
Automatic matches of the figure's words to Mus musculus gene names (unchecked): Pten, tor, Hif1a, ple, Bad, pn, te, Ve

Caption: HADb genes for PSIDs with a ‘Present’ call in GEO DataSet GSM886923 were involved in signaling pathways in the regulation of autophagy (P value < 0.05)
Paper: Hydrogel Environment Supports Cell Culture Expansion of a Grade IV Astrocytoma. Manasi P. Jogalekar, et al. Neurochem Res. 2017 Sep;42(9):2610-2624. PMC6217807, F5
Pathway figure: Hydrogel Environment Supports Cell Culture Expansion of a Grade IV Astrocytoma
